Farp2 (MGI:MGI:2385126)
Organism: Mus musculus
Type: Gene Ontology causal activity model

Annotated activities:
- Farp2 has guanyl-nucleotide exchange factor activity [sequence orthology: PMID 12351724]
- Farp2 acts causally upstream of or within Rac protein signal transduction [sequence orthology: PMID 12351724]
- Farp2 acts causally upstream of or within neuron remodeling [sequence orthology: PMID 12351724]
- Farp2 acts causally upstream of or within hair cycle process [mutant phenotype: PMID 25340873]
Other statements:
- Farp2 (located in cytoplasm) [sequence orthology: PMID 12351724]